all-trans-retinol dehydrogenase (NAD(+))
Rhea reaction RHEA:48488

Enzyme classification: EC 1.1.1.105, all-trans-retinol dehydrogenase (NAD(+))
Equation: all-trans-retinol--[retinol-binding protein] + NAD(+) = all-trans-retinal--[retinol-binding protein] + NADH + H(+)
Left side:
- all-trans-retinol--[retinol-binding protein]: GENERIC:14428; reactive part all-trans-retinol (CHEBI:17336); reactive part an L-alpha amino acid residue (CHEBI:83228)
- NAD(+) [NAD(1−)]: CHEBI:57540; formula C21H26N7O14P2, charge -1; SMILES NC(=O)c1ccc[n+]([C@@H]2O[C@H](COP(=O)([O-])OP(=O)([O-])OC[C@H]3O[C@@H](n4cnc5c(N)ncnc54)[C@H](O)[C@@H]3O)[C@@H](O)[C@H]2O)c1
Right side:
- all-trans-retinal--[retinol-binding protein]: GENERIC:14430; reactive part all-trans-retinal (CHEBI:17898); reactive part an L-alpha amino acid residue (CHEBI:83228)
- NADH [NADH(2−)]: CHEBI:57945; formula C21H27N7O14P2, charge -2; SMILES NC(=O)C1=CN([C@@H]2O[C@H](COP(=O)([O-])OP(=O)([O-])OC[C@H]3O[C@@H](n4cnc5c(N)ncnc54)[C@H](O)[C@@H]3O)[C@@H](O)[C@H]2O)C=CC1
- H(+) [hydron]: CHEBI:15378; formula H, charge 1; SMILES [H+]
Reaction SMILES (left to right): CC1=C(/C=C/C(C)=C/C=C/C(C)=C/CO)C(C)(C)CCC1.*N[C@@H](*)C(*)=O.NC(=O)C1=CC=C[N+]([C@@H]2O[C@H](COP(=O)([O-])OP(=O)([O-])OC[C@H]3O[C@@H](N4C=NC5=C4N=CN=C5N)[C@H](O)[C@@H]3O)[C@@H](O)[C@H]2O)=C1>>[H]C(=O)/C=C(C)/C=C/C=C(C)/C=C/C1=C(C)CCCC1(C)C.*N[C@@H](*)C(*)=O.NC(=O)C1=CN([C@@H]2O[C@H](COP(=O)([O-])OP(=O)([O-])OC[C@H]3O[C@@H](N4C=NC5=C4N=CN=C5N)[C@H](O)[C@@H]3O)[C@@H](O)[C@H]2O)C=CC1.[H+]
Status: approved, chemically balanced.
Gene Ontology function: GO:0004745 all-trans-retinol dehydrogenase (NAD+) activity
Cross-references: MetaCyc RXN-12581; KEGG R02124
Specific form of: a primary alcohol + NAD(+) = an aldehyde + NADH + H(+) (RHEA:10736)

Enzymes curated in Swiss-Prot (11 proteins, 4 organisms):
- Homo sapiens (Human): HSD17B6, 17-beta-hydroxysteroid dehydrogenase type 6 (O14756; experimental; PMID:10896656, PMID:11360992); RDH16, Retinol dehydrogenase 16 (O75452; experimental; PMID:10329026, PMID:12534290, PMID:9677409); SDR16C5, Epidermal retinol dehydrogenase 2 (Q8N3Y7; experimental; PMID:18926804)
- Mus musculus (Mouse): Rdh16, Retinol dehydrogenase 16 (O54909; by similarity); Rdh7, Retinol dehydrogenase 7 (O88451); Sdr16c5, Epidermal retinol dehydrogenase 2 (Q7TQA3; by similarity); Hsd17b6, 17-beta-hydroxysteroid dehydrogenase type 6 (Q9R092; experimental; PMID:10537158)
- Rattus norvegicus (Rat): Hsd17b6, 17-beta-hydroxysteroid dehydrogenase type 6 (O54753; by similarity); Rdh16, Retinol dehydrogenase 16 (P50170; experimental; PMID:7499345); Rdh7, Retinol dehydrogenase 7 (P55006)
- Bos taurus (Bovine): HSD17B6, 17-beta-hydroxysteroid dehydrogenase type 6 (Q3T001; by similarity)

Literature: PMID:12372410, PMID:18926804, PMID:9677409, PMID:5972368
